Signaling by membrane-tethered fusions of PDGFRA or PDGFRB

Organism: Homo sapiens
Source: Reactome R-HSA-9673768

In addition to activating missensse and in-frame deletion mutations, PDGFRA and PDGFRB are also subject to low frequency gene fusion events arising from chromosomal rearrangements. To date there are about 35 identified PDGFRA or B fusion partners, with PDGFRB being the more common partner (reviewed in Appiah-Kubi et al, 2017). Although some of the PDGF fusions proteins are cytosolic by virtue of removal of the PDGFR transmembrane region (TMD), a number of fusions retain the TMD and are linked to the plasma membrane (Hidalgo-Curtis et al, 2010; Ozawa et al, 2010; Curtis et al, 2007; Medves et al, 2010; reviewed in Appiah-Kubi et al, 2017). The most common transmembrane fusion partner of PDGFRA and PDGFRB is ETV6 (also known as TEL1), a transcriptional repressor with known ability to homodimerize (Curtis et al, 2007; Golub et al, 1994; Andrae et al, 2008; reviewed in de Braekeleer et al, 2012; Wang et al, 2016; Appiah-Kubi et al, 2017).
Evidence (PubMed): 27170215, 17555450, 18483217, 20164854, 8168137, 28010895, 20889717, 20085582, 22578774

Part of: Signaling by PDGFR in disease

Steps in order:

Reaction 1: Ligand-independent dimerization of membrane-tethered fusions of PDGFRA or PDGFRB
Reaction: 2 membrane-tethered PDGFR fusions → membrane-tethered PDGFR fusion dimers
Compartment: plasma membrane
Transmembrane PDGFR fusion proteins dimerize independent of ligand stimulation, driven by the presence of a dimerization domain provided by the N-terminal fusion partner of the PDGFR protein (Stover et al, 2006; Carroll et al, 1996; Ozawa et al, 2010; Medves et al, 2010; Willbanks et al, 2000; reviewed in Wang et al, 2016; Appiah-Kubi et al, 2017).
Where:
  membrane-tethered PDGFR fusions = any of BIN2(1-253)insRVSLGSILSVSS-PDGFRB(572-1106) fusion, VEGFR2(20-662)insVAGTWTSGLMSL-PDGFRA(471-1089) fusion (KDR), GOLGA4(1-411)-PDGFRB(527-1106) fusion, KANK1(1-899)-PDGFRB(415-1106) fusion, ETV6(1-154)-PDGFRB(527-1106) fusion, ETV6(1-384)-PDGFRA(552-1089) fusion
  BIN2(1-253)insRVSLGSILSVSS-PDGFRB(572-1106) fusion: with Insertion of residues 572 to 1106 at 254 from UniProt:P09619 PDGFRB, Replacement of residues 253 to 253 by SRVSLGSILSVSS
  VEGFR2(20-662)insVAGTWTSGLMSL-PDGFRA(471-1089) fusion (KDR): with Replacement of residues 662 to 662 by LVAGTWTSGLMSL, Insertion of residues 471 to 1089 at 663 from UniProt:P16234 PDGFRA
  GOLGA4(1-411)-PDGFRB(527-1106) fusion: with Insertion of residues 527 to 1106 at 412 from UniProt:P09619 PDGFRB
  KANK1(1-899)-PDGFRB(415-1106) fusion: with Insertion of residues 415 to 1106 at 900 from UniProt:P09619 PDGFRB
  ETV6(1-154)-PDGFRB(527-1106) fusion: with Insertion of residues 527 to 1106 at 155 from UniProt:P09619 PDGFRB
  ETV6(1-384)-PDGFRA(552-1089) fusion: with Insertion of residues 552 to 1089 at 385 from UniProt:P16234 PDGFRA
  membrane-tethered PDGFR fusion dimers = any of BIN2(1-265)-PDGFRB(572-1106) fusion dimer, VEGFR2(20-674)-PDGFRA(471-1089) fusion dimer, GOLGA4(1-411)-PDGFRB(527-1106) fusion dimer, KANK1(1-899)-PDGFRB(415-1106) fusion dimer, ETV6(1-154)-PDGFRB(527-1106) fusion dimer, ETV6(1-384)-PDGFRA(552-1089) fusion dimer
  BIN2(1-265)-PDGFRB(572-1106) fusion dimer = complex of 2 BIN2(1-253)insRVSLGSILSVSS-PDGFRB(572-1106) fusion
  VEGFR2(20-674)-PDGFRA(471-1089) fusion dimer = complex of 2 VEGFR2(20-662)insVAGTWTSGLMSL-PDGFRA(471-1089) fusion (KDR)
  GOLGA4(1-411)-PDGFRB(527-1106) fusion dimer = complex of 2 GOLGA4(1-411)-PDGFRB(527-1106) fusion
  KANK1(1-899)-PDGFRB(415-1106) fusion dimer = complex of 2 KANK1(1-899)-PDGFRB(415-1106) fusion
  ETV6(1-154)-PDGFRB(527-1106) fusion dimer = complex of 2 ETV6(1-154)-PDGFRB(527-1106) fusion
  ETV6(1-384)-PDGFRA(552-1089) fusion dimer = complex of 2 ETV6(1-384)-PDGFRA(552-1089) fusion
Evidence (PubMed): 27170215, 10812249, 20164854, 20889717, 28010895, 16690743, 8962143
Followed by: step 2

Reaction 2: Autophosphorylation of membrane-tethered fusions of PDGFRA or PDGFRB
Reaction: membrane-tethered PDGFR fusion dimers [plasma membrane] + 12 ATP [cytosol] → 12 ADP [cytosol] + membrane-tethered p-Y PDGFR fusion dimers [plasma membrane]
Catalysed by: membrane-tethered PDGFR fusion dimers [plasma membrane], protein tyrosine kinase activity (EC 2.7.10.2)
Where they have been studied, transmembrane PDGFR fusion proteins have been shown to trans-autophosphorylate in a ligand-independent manner, stimulating downstream signaling and promoting oncogenic transformation (Carroll et al, 1996; Willbanks et al, 2000; Stover et al, 2006; Medves et al, 2010; Ozawa et al, 2010; reviewed in Wang et al, 2016; Appiah-Kubi et al, 2017). Many of the PDGFR fusions appear to signal through the STAT pathway, with some variability in which STAT family members are engaged. Other pathways activated downstream of the transmembrane fusions include MAP kinase, PLC gamma and PI3K signaling cascades (Medves et al, 2010; Ozawa et al, 2010; Willbanks et al, 2000; Carroll et al, 1996).
Where:
  membrane-tethered p-Y PDGFR fusion dimers = any of p-12Y BIN2(1-265)-PDGFRB(572-1106) fusion dimer, p-11Y VEGFR2(20-674)-PDGFRA(471-1089) fusion dimer, p-12Y GOLGA4(1-411)-PDGFRB(527-1106) fusion dimer, p-12Y KANK1(1-899)-PDGFRB(415-1106) fusion dimer, p-12Y ETV6(1-154)-PDGFRB(527-1106) fusion dimer, p-11Y ETV6(1-384)-PDGFRA(552-1089) fusion dimer
  p-12Y BIN2(1-265)-PDGFRB(572-1106) fusion dimer = complex of 2 p-12Y-BIN2(1-253)insRVSLGSILSVSS-PDGFRB(572-1106) fusion
  p-12Y-BIN2(1-253)insRVSLGSILSVSS-PDGFRB(572-1106) fusion: with Insertion of residues 572 to 1106 at 254 from UniProt:P09619 PDGFRB, Replacement of residues 253 to 253 by SRVSLGSILSVSS, O4'-phospho-L-tyrosine at 1009, O4'-phospho-L-tyrosine at 1021, O4'-phospho-L-tyrosine at 579, O4'-phospho-L-tyrosine at 581, O4'-phospho-L-tyrosine at 716, O4'-phospho-L-tyrosine at 740, O4'-phospho-L-tyrosine at 751, O4'-phospho-L-tyrosine at 763, O4'-phospho-L-tyrosine at 771, O4'-phospho-L-tyrosine at 775, O4'-phospho-L-tyrosine at 778, O4'-phospho-L-tyrosine at 857
  p-11Y VEGFR2(20-674)-PDGFRA(471-1089) fusion dimer = complex of 2 p-11Y-VEGFR2(20-662)insVAGTWTSGLMSL-PDGFRA(471-1089) (KDR)
  p-11Y-VEGFR2(20-662)insVAGTWTSGLMSL-PDGFRA(471-1089) (KDR): with Replacement of residues 662 to 662 by LVAGTWTSGLMSL, Insertion of residues 471 to 1089 at 663 from UniProt:P16234 PDGFRA, O4'-phospho-L-tyrosine at 1018, O4'-phospho-L-tyrosine at 572, O4'-phospho-L-tyrosine at 574, O4'-phospho-L-tyrosine at 720, O4'-phospho-L-tyrosine at 731, O4'-phospho-L-tyrosine at 742, O4'-phospho-L-tyrosine at 754, O4'-phospho-L-tyrosine at 762, O4'-phospho-L-tyrosine at 768, O4'-phospho-L-tyrosine at 988, O4'-phospho-L-tyrosine at 849
  p-12Y GOLGA4(1-411)-PDGFRB(527-1106) fusion dimer = complex of 2 p-12Y-GOLGA4(1-411)-PDGFRB(527-1106) fusion
  p-12Y-GOLGA4(1-411)-PDGFRB(527-1106) fusion: with Insertion of residues 527 to 1106 at 412 from UniProt:P09619 PDGFRB, O4'-phospho-L-tyrosine at 1009, O4'-phospho-L-tyrosine at 1021, O4'-phospho-L-tyrosine at 579, O4'-phospho-L-tyrosine at 581, O4'-phospho-L-tyrosine at 716, O4'-phospho-L-tyrosine at 740, O4'-phospho-L-tyrosine at 751, O4'-phospho-L-tyrosine at 763, O4'-phospho-L-tyrosine at 771, O4'-phospho-L-tyrosine at 775, O4'-phospho-L-tyrosine at 778, O4'-phospho-L-tyrosine at 857
  p-12Y KANK1(1-899)-PDGFRB(415-1106) fusion dimer = complex of 2 p-12Y-KANK1(1-899)-PDGFRB(415-1106) fusion
  p-12Y-KANK1(1-899)-PDGFRB(415-1106) fusion: with Insertion of residues 415 to 1106 at 900 from UniProt:P09619 PDGFRB, O4'-phospho-L-tyrosine at 1009, O4'-phospho-L-tyrosine at 1021, O4'-phospho-L-tyrosine at 579, O4'-phospho-L-tyrosine at 581, O4'-phospho-L-tyrosine at 716, O4'-phospho-L-tyrosine at 740, O4'-phospho-L-tyrosine at 751, O4'-phospho-L-tyrosine at 763, O4'-phospho-L-tyrosine at 771, O4'-phospho-L-tyrosine at 775, O4'-phospho-L-tyrosine at 778, O4'-phospho-L-tyrosine at 857
  p-12Y ETV6(1-154)-PDGFRB(527-1106) fusion dimer = complex of 2 p-12Y-ETV6(1-154)-PDGFRB(527-1106) fusion
  p-12Y-ETV6(1-154)-PDGFRB(527-1106) fusion: with Insertion of residues 527 to 1106 at 155 from UniProt:P09619 PDGFRB, O4'-phospho-L-tyrosine at 1009, O4'-phospho-L-tyrosine at 1021, O4'-phospho-L-tyrosine at 579, O4'-phospho-L-tyrosine at 581, O4'-phospho-L-tyrosine at 716, O4'-phospho-L-tyrosine at 740, O4'-phospho-L-tyrosine at 751, O4'-phospho-L-tyrosine at 763, O4'-phospho-L-tyrosine at 771, O4'-phospho-L-tyrosine at 775, O4'-phospho-L-tyrosine at 778, O4'-phospho-L-tyrosine at 857
  p-11Y ETV6(1-384)-PDGFRA(552-1089) fusion dimer = complex of 2 p-11Y-ETV6(1-384)-PDGFRA(552-1089) fusion
  p-11Y-ETV6(1-384)-PDGFRA(552-1089) fusion: with Insertion of residues 552 to 1089 at 385 from UniProt:P16234 PDGFRA, O4'-phospho-L-tyrosine at 1018, O4'-phospho-L-tyrosine at 572, O4'-phospho-L-tyrosine at 574, O4'-phospho-L-tyrosine at 720, O4'-phospho-L-tyrosine at 731, O4'-phospho-L-tyrosine at 742, O4'-phospho-L-tyrosine at 754, O4'-phospho-L-tyrosine at 762, O4'-phospho-L-tyrosine at 768, O4'-phospho-L-tyrosine at 988, O4'-phospho-L-tyrosine at 849
Evidence (PubMed): 27170215, 10812249, 20164854, 20889717, 28010895, 16690743, 8962143

Members (5): BIN2, ETV6, GOLGA4, KANK1, KDR